Galns (MGI:MGI:1355303)
GO-CAM causal activity model. Organism: Mus musculus.

Annotated activities:
- Galns has sulfuric ester hydrolase activity [sequence orthology: PMID 15962010]